Inppl1, inositol polyphosphate phosphatase-like 1 (Rattus norvegicus)

Lipid-related gene in the LIPID MAPS Proteome Database (LMP012725). Gene ID 65038. UniProt Q9WVR3.

Synonyms: Ship2;
Alternate names: phosphatidylinositol 3,4,5-trisphosphate 5-phosphatase 2; SHIP-2; INPPL-1; SH2-containing inositol phosphatase 2; SH2 domain-containing inositol phosphatase 2; SH2 domain-containing inositol 5'-phosphatase 2; SH2 domain-containing inositol-5'-phosphatase 2; inositol polyphosphate phosphatase-like protein 1; phosphatidylinositol-3,4,5-trisphosphate 5-phosphatase 2;
Map Location: 1q32
EC Number: 3.1.3.86
Summary: phosphatase that plays a negative regulatory role in insulin-induced mitogenesis [RGD, Feb 2006]
Catalytic Activity: 1-phosphatidyl-1D-myo-inositol 3,4,5- triphosphate + H(2)O = 1-phosphatidyl-1D-myo-inositol 3,4- diphosphate + phosphate.
Enzyme Regulation: Activated upon translocation to the sites of synthesis of PtdIns(3,4,5)P3 in the membrane. Enzymatic activity is enhanced in the presence of phosphatidylserine (By similarity)
Function: Phosphatidylinositol (PtdIns) phosphatase that specifically hydrolyzes the 5-phosphate of phosphatidylinositol- 3,4,5-trisphosphate (PtdIns(3,4,5)P3) to produce PtdIns(3,4)P2, thereby negatively regulating the PI3K (phosphoinositide 3-kinase) pathways. Plays a central role in regulation of PI3K-dependent insulin signaling, although the precise molecular mechanisms and signaling pathways remain unclear. While overexpression reduces both insulin-stimulated MAP kinase and Akt activation, its absence does not affect insulin signaling or GLUT4 trafficking. Confers resistance to dietary obesity. May act by regulating AKT2, but not AKT1, phosphorylation at the plasma membrane. Part of a signaling pathway that regulates actin cytoskeleton remodeling. Required for the maintenance and dynamic remodeling of actin structures as well as in endocytosis, having a major impact on ligand-induced EGFR internalization and degradation. Participates in regulation of cortical and submembraneous actin by hydrolyzing PtdIns(3,4,5)P3 thereby regulating membrane ruffling. Regulates cell adhesion and cell spreading. Required for HGF-mediated lamellipodium formation, cell scattering and spreading. Acts as a negative regulator of EPHA2 receptor endocytosis by inhibiting via PI3K-dependent Rac1 activation. Acts as a regulator of neuritogenesis by regulating PtdIns(3,4,5)P3 level and is required to form an initial protrusive pattern, and later, maintain proper neurite outgrowth. Acts as a negative regulator of the FC-gamma-RIIA receptor (FCGR2A). Mediates signaling from the FC-gamma-RIIB receptor (FCGR2B), playing a central role in terminating signal transduction from activating immune/hematopoietic cell receptor systems. Involved in EGF signaling pathway. Upon stimulation by EGF, it is recruited by EGFR and dephosphorylates PtdIns(3,4,5)P3. Plays a negative role in regulating the PI3K-PKB pathway, possibly by inhibiting PKB activity. Down-regulates Fc-gamma-R-mediated phagocytosis in macrophages independently of INPP5D/SHIP1. In macrophages, down-regulates NF-kappa-B-dependent gene transcription by regulating macrophage colony-stimulating factor (M-CSF)-induced signaling. May also hydrolyze PtdIns(1,3,4,5)P4, and could thus affect the levels of the higher inositol polyphosphates like InsP6. Involved in endochondral ossification (By similarity)
Ptm: Tyrosine phosphorylated by the members of the SRC family after exposure to a diverse array of extracellular stimuli such as insulin, growth factors such as EGF or PDGF, chemokines, integrin ligands and hypertonic and oxidative stress. May be phosphorylated upon IgG receptor FCGR2B-binding. Phosphorylated at Tyr-987 following cell attachment and spreading. Phosphorylated at Tyr- 1161 following EGF signaling pathway stimulation (By similarity)
Similarity: Belongs to the inositol 1,4,5-trisphosphate 5- phosphatase family
Similarity: Contains 1 SAM (sterile alpha motif) domain
Similarity: Contains 1 SH2 domain. {ECO:0000255 PROSITE- ProRule:PRU00191}.
Subcellular Location: Cytoplasm, cytosol . Cytoplasm, cytoskeleton {ECO:0000250}. Membrane ; Peripheral membrane protein . Cell projection, filopodium . Cell projection, lamellipodium . Note=Translocates to membrane ruffles when activated, translocation is probably due to different mechanisms depending on the stimulus and cell type. Partly translocated via its SH2 domain which mediates interaction with tyrosine phosphorylated receptors such as the FC-gamma-RIIB receptor (FCGR2B). Tyrosine phosphorylation may also participate in membrane localization. Insulin specifically stimulates its redistribution from the cytosol to the plasma membrane. Recruited to the membrane following M-CSF stimulation. In activated spreading platelets, localizes with actin at filopodia, lamellipodia and the central actin ring.
Subunit: Interacts with tyrosine phosphorylated form of SHC1, Interacts with EGFR. Upon stimulation by the EGF signaling pathway, it forms a complex with SHC1 and EGFR. Interacts with cytoskeletal protein SORBS3/vinexin, promoting its localization to the periphery of cells. Forms a complex with filamin (FLNA or FLNB), actin, GPIb (GP1BA or GP1BB) that regulates cortical and submembraneous actin. Interacts with c-Met/MET, when c-Met/MET is phosphorylated on 'Tyr-1356'. Interacts with p130Cas/BCAR1. Interacts with CENTD3/ARAP3 via its SAM domain. Interacts with c- Cbl/CBL and CAP/SORBS1. Interacts with activated EPHA2 receptor. Interacts with receptors FCGR2A and FCGR2B. Interacts with tyrosine kinases ABL1 and TEC. Interacts with CSF1R (By similarity)
KEGG pathways: B cell receptor signaling pathway; Fc gamma R-mediated phagocytosis; Inositol phosphate metabolism; Insulin signaling pathway; Phosphatidylinositol signaling system
GO function: inositol-polyphosphate 5-phosphatase activity (IDA); phosphatidylinositol-3,4,5-trisphosphate binding (IDA)
GO process: brain development (IEP); cell adhesion (IEA); endochondral ossification (ISS); immune system process (IEA); inositol trisphosphate metabolic process (IDA); negative regulation of DNA replication (IMP); negative regulation of insulin-like growth factor receptor signaling pathway (IMP); negative regulation of insulin receptor signaling pathway (IMP); negative regulation of MAP kinase activity (IMP); negative regulation of neuron projection development (IMP); negative regulation of platelet-derived growth factor receptor signaling pathway (IMP); phosphatidylinositol dephosphorylation (IEA); response to drug (IEP)
GO component: cytoplasm (IEA); cytoskeleton (IEA); lamellipodium (IDA); membrane (IEA)
Domains: Endonuclease/exonuclease/phosphatase; Inositol polyphosphate-related phosphatase; SH2 domain; Sterile alpha motif domain; Sterile alpha motif, type 1; Sterile alpha motif/pointed domain